mir199-3a (ZFIN:ZDB-MIRNAG-041228-11)
Organism: Danio rerio
Type: Gene Ontology causal activity model

Annotated activities:
- mir199-3a acts causally upstream of or within miRNA-mediated post-transcriptional gene silencing [author statement without traceable support: PMID 12624257]
- mir199-3a has no recorded molecular function [no data found: GO_REF:0000015]
Other statements:
- mir199-3a has no recorded location [no data found: GO_REF:0000015]